Type: synthetic organic

Targets:
MMP10 [MMP10] (inhibitor, inhibition; pIC50 5.5; human; PMID 37158732)
MMP13 [MMP13] (inhibitor, inhibition, selective; pIC50 7.8; human; PMID 37158732)
MMP8 [MMP8] (inhibitor, inhibition; pIC50 5.9; human; PMID 37158732)

Ligand: MMP13 tracer  [18F]5j